Type: peptide

Targets:
AM1 receptor [Calcrl|Ramp2] (antagonist; pIC50 7.0-7.1; rat; PMID 10854696, 10342881, 10767413)
AM2 receptor [Calcrl|Ramp3] (antagonist; pIC50 8.2; mouse; PMID 14609735)
AM2 receptor [Calcrl|Ramp3] (antagonist; pIC50 8.4; rat; PMID 10854696)
CGRP receptor [Calcrl|Ramp1] (antagonist; pIC50 8.2-8.9; rat; PMID 10854696, 10342881, 10767413, 11556887)

Ligand: α-CGRP-(8-37) (rat)